arginine degradation II (ARGDEG-II-PWY)

Organism: Pseudomonas aeruginosa PAO1
Source: PAMDB

Proteins:
4-aminobutyrate aminotransferase (gabT, PA0266); Biosynthetic arginine decarboxylase (speA, PA4839); N-carbamoylputrescine amidohydrolase N-carbamoylputrescine amidase (aguB, PA0293); agmatine deiminase agmatine iminohydrolase (aguA, PA0292); Gamma-glutamyl-gamma-aminobutyraldehyde dehydrogenase (puuC, PA5312)

Metabolites:
Hydrogen ion; Water; NADH; NADPH; NAD+; NADP+; Ammonium; Carbon dioxide; 4-aminobutanal; putrescine; gamma-Aminobutyric acid; succinate; N-carbamoylputrescine; alpha-Ketoglutarate; succinate semialdehyde; agmatine; L-glutamate; L-arginine